Itm2c (MGI:MGI:1927594)
GO-CAM causal activity model. Organism: Mus musculus.

Annotated activities:
- Itm2c has ATP binding [PMID 10679242]